Pathway figure: Neuropeptide substance P regulates aldosterone secretion in human adrenals
Paper: The neuropeptide substance P regulates aldosterone secretion in human adrenals. Julien Wils, et al. Nat Commun. 2020;11:2673. PMC7260184, Fig. 7
Text mining of the figure suggests these Homo sapiens genes: TACR1, PLCB3, PLCB4, PLCG1, PLCB1, PLCE1, PLCD4, PLCD3, PLCB2, PLCD1, PLCG2, PLCZ1, MAPK3, MAPK1

Caption: a SP may stimulate aldosterone secretion through both an indirect vascular effect leading to an increase in adrenal blood flow and a direct action on adrenocortical cells, the two mechanisms being mediated by the NK1 receptor (NK1R). The action of SP seems to be complementary to that of Ang II which is involved in the aldosterone response to upright posture while SP may mainly control basal aldosterone production. b At the cellular level, binding of SP to the NK1R expressed by zona glomerulosa cells induces an activation of the ERK pathway but has a minor effect on the calcium signalling pathway in contrast to angiotensin II (Ang II) which strongly activates the two transduction mechanisms. Schemas created using medical diagrams available from https://smart.servier.com under a CC BY 3.0 licence (https://creativecommons.org/licenses/by/3.0/).
